UTP + NAD(+) = UDP + NADP(+) + H(+)
Rhea reaction RHEA:75163

Left side:
- UTP [UTP(4−)]: CHEBI:46398; formula C9H11N2O15P3, charge -4; SMILES O=c1ccn([C@@H]2O[C@H](COP(=O)([O-])OP(=O)([O-])OP(=O)([O-])[O-])[C@@H](O)[C@H]2O)c(=O)[nH]1
- NAD(+) [NAD(1−)]: CHEBI:57540; formula C21H26N7O14P2, charge -1; SMILES NC(=O)c1ccc[n+]([C@@H]2O[C@H](COP(=O)([O-])OP(=O)([O-])OC[C@H]3O[C@@H](n4cnc5c(N)ncnc54)[C@H](O)[C@@H]3O)[C@@H](O)[C@H]2O)c1
Right side:
- UDP [UDP(3−)]: CHEBI:58223; formula C9H11N2O12P2, charge -3; SMILES O=c1ccn([C@@H]2O[C@H](COP(=O)([O-])OP(=O)([O-])[O-])[C@@H](O)[C@H]2O)c(=O)[nH]1
- NADP(+) [NADP(3−)]: CHEBI:58349; formula C21H25N7O17P3, charge -3; SMILES NC(=O)c1ccc[n+]([C@@H]2O[C@H](COP(=O)([O-])OP(=O)([O-])OC[C@H]3O[C@@H](n4cnc5c(N)ncnc54)[C@H](OP(=O)([O-])[O-])[C@@H]3O)[C@@H](O)[C@H]2O)c1
- H(+) [hydron]: CHEBI:15378; formula H, charge 1; SMILES [H+]
Reaction SMILES (left to right): O=C1C=CN([C@@H]2O[C@H](COP(=O)([O-])OP(=O)([O-])OP(=O)([O-])[O-])[C@@H](O)[C@H]2O)C(=O)N1.NC(=O)C1=CC=C[N+]([C@@H]2O[C@H](COP(=O)([O-])OP(=O)([O-])OC[C@H]3O[C@@H](N4C=NC5=C4N=CN=C5N)[C@H](O)[C@@H]3O)[C@@H](O)[C@H]2O)=C1>>O=C1C=CN([C@@H]2O[C@H](COP(=O)([O-])OP(=O)([O-])[O-])[C@@H](O)[C@H]2O)C(=O)N1.NC(=O)C1=CC=C[N+]([C@@H]2O[C@H](COP(=O)([O-])OP(=O)([O-])OC[C@H]3O[C@@H](N4C=NC5=C4N=CN=C5N)[C@H](OP(=O)([O-])[O-])[C@@H]3O)[C@@H](O)[C@H]2O)=C1.[H+]
Status: approved, chemically balanced.

Enzymes curated in Swiss-Prot (1 proteins, 1 organisms):
- Methanocaldococcus jannaschii (strain ATCC 43067 / DSM 2661 / JAL-1 / JCM 10045 / NBRC 100440) (Methanococcus jannaschii): MJ0917, Bifunctional NADP phosphatase/NAD kinase (Q58327; physiological direction left-to-right; experimental; PMID:16192277)

Literature: PMID:16192277
